Organism: Saccharomyces cerevisiae S288C
Source: CYC2008 curated catalogue

Subunits:
1. SLX1
2. SLX4

Method: Co-purification
References: PMID 12832395

Complex: Slx1p/Slx4p complex